Text mining of the figure suggests these Homo sapiens genes: TF, TFPI, PLG, F12, PF4

Paper: PMC1124928
Pathway figure: Coagulation, fibrinolysis, and angiogenesis in cancer
